EC 2.4.1.B84: apigenin 4'-O-glucosyltransferase (BRENDA)

Gurung, R.B.; Kim, E.H.; Oh, T.J.; Sohng, J.K. Enzymatic synthesis of apigenin glucosides by glucosyltransferase (YjiC) from Bacillus licheniformis DSM 13 (2013), Mol. Cells, 36, 355-361 .
Organisms: Bacillus licheniformis, Bacillus licheniformis DSM 13
Protein: yjiC (Q65JC2) [Bacillus licheniformis, Bacillus licheniformis DSM 13]
Substrates and products: 2 UDP-D-glucose + apigenin -> 2 UDP + apigenin 4',7-O-diglucoside [Bacillus licheniformis, Bacillus licheniformis DSM 13]; enzyme catalyzes glycosylation at the phenolic groups of C-4' and C-7 positions ensuing apigenin 4'-O-glucoside, apigenin 7-O-glucoside and apigenin 4',7-diglucoside as the products leaving the C-5 position unglucosylated [Bacillus licheniformis, Bacillus licheniformis DSM 13]; UDP-D-glucose + apigenin -> UDP + apigenin 4'-O-glucoside [Bacillus licheniformis, Bacillus licheniformis DSM 13]
pH optimum: 7.5-8.8 (formation of apigenin 4',7-di-O-glucoside is preferred) [Bacillus licheniformis]; 8.8 (formation of apigenin 4'-O-glucoside is preferred) [Bacillus licheniformis]
Cloning: gene yjiC, cloned from genomic DNA, recombinant expression of His-tagged enzyme in Escherichia coli strain BL21(DE3) [Bacillus licheniformis]
Purification: recombinant His-tagged enzyme from Escherichia coli strain BL21(DE3) by nickel affinity chromatography and dialysis [Bacillus licheniformis]
Names used: YjiC [Bacillus licheniformis]

Okitsu, N.; Matsui, K.; Horikawa, M.; Sugahara, K.; Tanaka, Y. Identification and characterization of novel nemophila menziesii flavone glucosyltransferases that catalyze biosynthesis of flavone 7,4'-O -diglucoside, a key component of blue metalloanthocyanins (2018), Plant Cell Physiol., 59, 2075-2085 .
Organisms: Nemophila menziesii
Protein: A0A292GFI2
Substrates and products: no substrates: apigenin 4'-O-glucoside, luteolin 4'-O-glucoside, apigenin 7-O-glucoside or luteolin 7-O-glucoside, genistein, daidzein or betanidin; UDP-alpha-D-glucose + kaempferol -> UDP + kaempferol 4'-O-glucoside (14.5% of the activity with apigenin); UDP-alpha-D-glucose + luteolin -> UDP + luteolin 4'-O-glucoside (52.6% of the activity with apigenin); UDP-alpha-D-glucose + quercetin -> UDP + quercetin 4'-O-glucoside (62.4% of the activity with apigenin); UDP-D-glucose + apigenin -> UDP + apigenin 4'-O-glucoside
KM: 0.0023 mM for apigenin (pH 7.5, 30°C)
kcat: 0.22 s-1 for apigenin (pH 7.5, 30°C)
kcat/KM: 10 mM-1 s-1 for apigenin (pH 7.5, 30°C)
Function: physiological function (Nicotiana tabacum cells expressing both UDP-glucose:flavone 4'-O-glycosyltransferase and F4'G7GT synthesize apigenin 7,4'-O-diglucoside in presence of apigenin)
Source tissue: flower; leaf (poor expression); petal (highly expressed during the early stages of petal development)
pH optimum: 7.5 (assay at)
Temperature optimum: 30 °C (assay at)
Names used: F4'GT